Curated chemical-gene interactions, Comparative Toxicogenomics Database
Organism: Rattus norvegicus

Effects on cell and tissue processes:
- the compound results in decreased cell population proliferation, in Parathyroid Glands, Cells (PMID 21541686)

Compound: Cinacalcet (MeSH D000069449)
